Organism: Mycobacterium bovis (strain ATCC BAA-935 / AF2122/97)

Sub-pathway: chorismate from D-erythrose 4-phosphate and phosphoenolpyruvate
Step 2 of 7: 3-dehydroquinate synthase, gene aroB (BQ2027_MB2567C), UniProt P0A4Z5, EC 4.2.3.4
  7-phospho-2-dehydro-3-deoxy-D-arabino-heptonate = 3-dehydroquinate + phosphate [RHEA:21968]
  Cofactors: NAD(+), Co(2+), Zn(2+)
  Location: Cytoplasm
  Function: Catalyzes the conversion of 3-deoxy-D-arabino-heptulosonate 7-phosphate (DAHP) to dehydroquinate (DHQ).
  Evidence for the pathway: by sequence model
Step 3 of 7: 3-dehydroquinate dehydratase, gene aroQ (BQ2027_MB2566C), UniProt P0A4Z7, EC 4.2.1.10
  3-dehydroquinate = 3-dehydroshikimate + H2O [RHEA:21096]
  Function: Catalyzes a trans-dehydration via an enolate intermediate.
Step 5 of 7: Shikimate kinase, gene aroK (BQ2027_MB2568C), UniProt P0A4Z3, EC 2.7.1.71
  shikimate + ATP = 3-phosphoshikimate + ADP + H(+) [RHEA:13121]
  Cofactors: Mg(2+)
  Location: Cytoplasm
  Evidence for the pathway: by sequence model
Step 6 of 7: 3-phosphoshikimate 1-carboxyvinyltransferase, gene aroA (BQ2027_MB3256), UniProt Q7TWY4, EC 2.5.1.19
  3-phosphoshikimate + phosphoenolpyruvate => 5-O-(1-carboxyvinyl)-3-phosphoshikimate + phosphate [RHEA:21256]
  Location: Cytoplasm
  Function: Catalyzes the transfer of the enolpyruvyl moiety of phosphoenolpyruvate (PEP) to the 5-hydroxyl of shikimate-3-phosphate (S3P) to produce enolpyruvyl shikimate-3-phosphate and inorganic phosphate.
  Evidence for the pathway: by sequence model
Step 7 of 7: Chorismate synthase, gene aroC (BQ2027_MB2569C), UniProt P63612, EC 4.2.3.5
  5-O-(1-carboxyvinyl)-3-phosphoshikimate = chorismate + phosphate [RHEA:21020]
  Cofactors: FMNH2
  Function: Catalyzes the anti-1,4-elimination of the C-3 phosphate and the C-6 proR hydrogen from 5-enolpyruvylshikimate-3-phosphate (EPSP) to yield chorismate, which is the branch point compound that serves as the starting substrate for the three terminal pathways of aromatic amino acid biosynthesis. This reaction introduces a second double bond into the aromatic ring system.
  Evidence for the pathway: by sequence model

Pathway: chorismate biosynthesis (metabolic intermediate biosynthesis) in Mycobacterium bovis (strain ATCC BAA-935 / AF2122/97).
